A drug group

Name of this drug group: Fluprednisolone
KEGG drug group DG02888

[Members]
  D04227  Fluprednisolone (USAN/INN)
  D04228  Fluprednisolone valerate (USAN)
